A compound

Properties
  Formula: C7H6O2
  Exact mass: 122.0368
  Mol weight: 122.12

Reactions
  this compound + NAD+ + H2O <=> 4-Hydroxybenzoate + NADH + H+ (R01293, EC 1.2.1.28, 1.2.1.64)
  this compound + NADP+ + H2O <=> 4-Hydroxybenzoate + NADPH + H+ (R01294, EC 1.2.1.7, 1.2.1.96)
  4-Hydroxybenzoate + Acceptor + H2O <=> this compound + Reduced acceptor + Oxygen (R01303, EC 1.14.99.-)
  4-Hydroxyphenylglyoxylate <=> this compound + CO2 (R02672, EC 4.1.1.7)
  (S)-4-Hydroxymandelate + Oxygen <=> this compound + Hydrogen peroxide + CO2 (R02673, EC 1.1.3.19)
  4-Cresol + 4 Oxidized azurin + H2O <=> this compound + 4 Reduced azurin + 4 H+ (R02675, EC 1.17.9.1)
  (S)-4-Hydroxymandelonitrile <=> Hydrogen cyanide + this compound (R02676, EC 4.1.2.11)
  4,4'-Dihydroxy-alpha-methylstilbene + Oxygen <=> this compound + 4'-Hydroxyacetophenone (R06886, EC 1.3.-.-)
  p-Hydroxybenzyl alcohol + 2 Oxidized azurin <=> this compound + 2 Reduced azurin + 2 H+ (R12134, EC 1.17.9.1)
  3-Hydroxy-3-(4-hydroxyphenyl)propanoate <=> this compound + Acetate (R13288, EC 4.1.2.66)
  4-Coumarate + H2O <=> this compound + Acetate (R13289, EC 4.1.2.66)
  4-Hydroxystyrene + Oxygen <=> this compound + Formaldehyde (R13380, EC 1.13.11.94)

Pathways
  Bisphenol degradation (map00363)
  Toluene degradation (map00623)
  Aminobenzoate degradation (map00627)
  Biosynthesis of phenylpropanoids (map01061)
  Metabolic pathways (map01100)
  Microbial metabolism in diverse environments (map01120)

The compound described above: 4-Hydroxybenzaldehyde
KEGG compound C00633
Also called: p-Hydroxybenzaldehyde

Cross-references
  CAS: 123-08-0
  PubChem: 3906
  ChEBI: 17597
  KNApSAcK: C00002657
  PDB-CCD: HBA[PDBj]
  J-GLOBAL: J43.312H
